Organism: Synechococcus sp. (strain JA-2-3B'a(2-13)) (Cyanobacteria bacterium Yellowstone B-Prime)

Sub-pathway: 7,8-dihydroneopterin triphosphate from GTP
Step 1 of 1: GTP cyclohydrolase 1, gene folE (CYB_0188), UniProt Q2JPT8, EC 3.5.4.16
  GTP + H2O = 7,8-dihydroneopterin 3'-triphosphate + formate + H(+) [RHEA:17473]
  Evidence for the pathway: by sequence model

Pathway: 7,8-dihydroneopterin triphosphate biosynthesis (cofactor biosynthesis) in Synechococcus sp. (strain JA-2-3B'a(2-13)) (Cyanobacteria bacterium Yellowstone B-Prime).
